MNXR131388: reaction in the MetaNetX namespace

Reaction: Adenosine-5'-thiophosphate (MNXM164501) + L-tryptophanamide (MNXM4646) = [2-(3-Indolyl)-1(S)-carbamoylethyl]-(S)-thiophosphoramidic acid 5'-adenosyl ester (MNXM166729) + H2O (WATER)
Not balanced or not checked.
Compounds:
- Adenosine-5'-thiophosphate (MNXM164501; sabiorkM:27812)
- L-tryptophanamide (MNXM4646; chebi:57803), C11H14N3O, charge 1, SMILES NC(=O)[C@@H]([NH3+])CC1=CNC2=C1C=CC=C2
- [2-(3-Indolyl)-1(S)-carbamoylethyl]-(S)-thiophosphoramidic acid 5'-adenosyl ester (MNXM166729; sabiorkM:27813)
- H2O (WATER; mnx:WATER), H2O, charge 0, SMILES [H]O[H]
EC numbers: 3

The same reaction in each source database:
- SABIO-RK 12583: H2O + [2-(3-Indolyl)-1(S)-carbamoylethyl]-(S)-thiophosphoramidic acid 5'-adenosyl ester = L-Tryptophanamide + Adenosine-5'-thiophosphate
